methyl tert-butyl ether degradation (MetaCyc pathway; reactions matched in BKMS-react)

1. 2 acetyl-CoA = CoA + acetoacetyl-CoA
   enzyme: acetyl-CoA C-myristoyltransferase (EC 2.3.1.155) [Homo sapiens SCP2, ACAA1; Mus musculus Scp2, Acaa1a, Acaa1b]; acetyl-CoA C-acyltransferase (EC 2.3.1.16) [Homo sapiens HADHB, SCP2, ACAA1, ACAA2; Mus musculus Hadhb, Scp2, Acaa1a, Acaa1b, Acaa2; Saccharomyces cerevisiae S288C POT1; Escherichia coli K-12 fadA, fadI; Arabidopsis thaliana KAT1, PED1, KAT5; Bacillus subtilis subsp. subtilis str. 168 fadA]; [acyl-carrier-protein] S-acetyltransferase (EC 2.3.1.38) [Homo sapiens FASN; Mus musculus Fasn; Saccharomyces cerevisiae S288C FAS1]; acetyl-CoA C-acetyltransferase (EC 2.3.1.9) [Homo sapiens ACAT2, ACAA1, ACAT1, ACAA2; Mus musculus Acat2, Acaa1a, Acaa1b, Acat1, Acaa2; Saccharomyces cerevisiae S288C ERG10; Escherichia coli K-12 atoB, yqeF; Arabidopsis thaliana ACCT1, ACCT2; Bacillus subtilis subsp. subtilis str. 168 mmgA]; hydroxymethylglutaryl-CoA reductase (NADPH) (EC 1.1.1.34) [Homo sapiens HMGCR; Mus musculus Hmgcr; Saccharomyces cerevisiae S288C HMG1, HMG2; Arabidopsis thaliana HMG1, HMG2]
   note: natural substrates
   ids: KEGG R00238; MetaCyc ACETYL-COA-ACETYLTRANSFER-RXN; SABIO-RK 531; BRENDA BR44092
2. (S)-3-hydroxybutyryl-CoA + NAD+ = acetoacetyl-CoA + NADH
   enzyme: 3-hydroxybutyryl-CoA dehydrogenase (EC 1.1.1.157) [Bacillus subtilis subsp. subtilis str. 168 mmgB]; 3-hydroxy-2-methylbutyryl-CoA dehydrogenase (EC 1.1.1.178) [Homo sapiens HSD17B10; Mus musculus Hsd17b10]; 3-hydroxyacyl-CoA dehydrogenase (EC 1.1.1.35) [Homo sapiens EHHADH, HSD17B10, HADH; Mus musculus Ehhadh, Hsd17b10, Hadh; Escherichia coli K-12 fadB, fadJ; Arabidopsis thaliana AIM1, MFP2; Bacillus subtilis subsp. subtilis str. 168 fadN]; acetoacetyl-CoA reductase (EC 1.1.1.36)
   note: natural substrates
   ids: KEGG R01975; MetaCyc RXN-11662; SABIO-RK 2018; BRENDA BS188053
3. ATP + 2-hydroxy-2-methylpropanoate + coenzyme A = 2-hydroxy-2-methylpropanoyl-CoA + AMP + diphosphate
   enzyme:  (EC 6.2.1.M4)
   note: natural substrates
   ids: MetaCyc RXN-17606
4. methyl tert-butyl ether + dioxygen + NADH + H+ = tert-butoxymethanol + H2O + NAD+
   enzyme:  (EC 1.14.13.M36)
   note: natural substrates
   ids: MetaCyc RXN-17612
5. 2-hydroxy-2-methylpropanoyl-CoA = (S)-3-hydroxybutanoyl-CoA
   enzyme: 2-hydroxyisobutanoyl-CoA mutase (EC 5.4.99.64)
   note: natural substrates
   ids: MetaCyc RXN-17605; BRENDA BR51727
6. tert-butoxymethanol + NAD+ = tert-butyl formate + NADH + H+
   enzyme:  (EC 1.1.1.M26)
   note: natural substrates
   ids: MetaCyc RXN-17613
7. tert-butyl formate + H2O = tert-butyl alcohol + formate + H+
   enzyme:  (EC 3.7.1)
   note: natural substrates
   ids: MetaCyc RXN-17615
8. tert-butyl alcohol + NADPH + H+ + O2 = 2-methylpropane-1,2-diol + NADP+ + H2O
   enzyme: tert-butyl alcohol monooxygenase (EC 1.14.13.229)
   note: natural substrates
   ids: MetaCyc RXN-17610; BRENDA BR51804
9. 2-methylpropane-1,2-diol + NAD+ = 2-hydroxy-2-methylpropanal + NADH + H+
   enzyme: 2-methyl-1,2-propanediol dehydrogenase (EC 1.1.1.400)
   note: natural substrates
   ids: MetaCyc RXN-17602; BRENDA BR51642
10. 2-hydroxy-2-methylpropanal + NAD+ + H2O = 2-hydroxy-2-methylpropanoate + NADH + H+
   enzyme: 2-hydroxy-2-methylpropanal dehydrogenase (EC 1.2.1.98)
   note: natural substrates
   ids: MetaCyc RXN-17603; BRENDA BR51647
Gene names in square brackets are Swiss-Prot proteins with that EC number.